The 2 or 3 TMS Putative Holin (2/3 Holin) Family (TC 1.E.33)
============================================================

Transporter Classification Database family. Class 1: Channels/Pores; subclass 1.E: Holins.

The 2/3 Holin family consists of many proteobacterial proteins ranging in size from about 70 aas to 120 aas. They have 2 or 3 predicted TMSs. Although some are annotated as phage proteins or holins, none appears to be functionally characterized.